Srsf4 (MGI:MGI:1890577)
GO-CAM causal activity model. Organism: Mus musculus.

Annotated activities:
- Srsf4 acts causally upstream of or within hematopoietic progenitor cell differentiation [mutant phenotype: PMID 24029230]